# PyrR regulon

Organism: Streptococcus agalactiae 2603V/R
Source: RegPrecise 3
Regulator type: RNA regulatory element
Size: 11 genes in 5 operons
Method: comparative genomics reconstruction; positions are relative to the first gene's start codon

Regulated operons:
Operon pyrF-pyrE-pyrC
  Element: ATGTATCTTTAAGTG... at -163 (score 57.3)
  pyrF (SAG1047): Orotidine 5'-phosphate decarboxylase (EC 4.1.1.23)
  pyrE (SAG1046): Orotate phosphoribosyltransferase (EC 2.4.2.10)
  pyrC (SAG1045): Dihydroorotase (EC 3.5.2.3)
Operon pyrB-carA-carB
  Element: AATATCCTTTAAGGT... at -147 (score 68.5)
  pyrB (SAG1044): Aspartate carbamoyltransferase (EC 2.1.3.2)
  carA (SAG1043): Carbamoyl-phosphate synthase small chain (EC 6.3.5.5)
  carB (SAG1042): Carbamoyl-phosphate synthase large chain (EC 6.3.5.5)
Operon pyrP
  Element: GTAGGTTTTTAAACT... at -117 (score 26.3)
  pyrP (SAG1144): Xanthine/uracil permease
Operon pyrR-carA-carB
  Element: TCATTCCTTTAACCT... at -129 (score 37.3)
  pyrR (SAG1364): Uracil phosphoribosyltransferase (EC 2.4.2.9) / Pyrimidine operon regulatory protein PyrR
  carA (SAG1363): Carbamoyl-phosphate synthase small chain (EC 6.3.5.5)
  carB (SAG1362): Carbamoyl-phosphate synthase large chain (EC 6.3.5.5)
Operon SAG2058
  Element: AATGCTTTAACCGTG... at -226 (score 33.2)
  SAG2058: Predicted pyrimidine transporter, MFS superfamily

Biological process: Pyrimidine metabolism
Effector: PyrR
Regulator family: RF00515
Regulog: PyrR - Streptococcaceae
